Organism: Rattus norvegicus
Source: PhosphoSitePlus regulatory sites

Modified sites with a known effect (1):
- S295 phosphorylation: DGTTLSSsPNTAEDE | process: transcription, induced; transcription, inhibited | note: HDAC5 expression; inhibition of glucose uptake, attenuates GLUT4 and MEF2A expression | PMID 26468734

Protein: Tgs1 (trimethylguanosine synthase 1)
Protein type: EC 2.1.1.-; METHYLTRANSFERASE; Methyltransferase; Nuclear receptor co-regulator; RNA processing
UniProt: P85107
